# POLDIP3 (DNA polymerase delta interacting protein 3)

Organism: Homo sapiens
Source: PhosphoSitePlus regulatory sites

Modified sites with a known effect (2):
- S383 phosphorylation: ELPRRVNsASSSNPP | function: activity, induced | protein binding: ERH (effect not reported) | note: phosphorylation of this site is involved in the control of cell growth | PMID 15341740; 16984396
- S385 phosphorylation: PRRVNSAsSSNPPAE | function: activity, induced | protein binding: ERH (effect not reported) | note: phosphorylation of this site is involved in the control of cell growth | PMID 15341740; 16984396

Protein type: RNA-binding
UniProt: Q9BY77
